nitrogen fixation protein NifQ
KEGG ortholog K15790
Symbol: nifQ
